Organism: Homo sapiens
Source: HPA subcellular, additional location

Members (2):
- ABLIM1, CCT2

Category: Connecting piece;Mid piece